RHEA:81155: 3-oxopresphingofungin + 2 H(+) = decarboxy 3-dehydropresphingofungin + CO2

Left side:
- 3-oxopresphingofungin [3-oxopresphingofungin anion]: CHEBI:231804; formula C20H34NO4, charge -1; SMILES CCCCCCC/C=C/CCCC/C=C/[C@H](O)CC(=O)[C@H](N)C(=O)[O-]
- 2 x H(+) [hydron]: CHEBI:15378; formula H, charge 1; SMILES [H+]
Right side:
- decarboxy 3-dehydropresphingofungin [decarboxy 3-dehydropresphingofungin zwitterion]: CHEBI:231809; formula C19H36NO2, charge 1; SMILES CCCCCCC/C=C/CCCC/C=C/[C@H](O)CC(=O)C[NH3+]
- CO2 [carbon dioxide]: CHEBI:16526; formula CO2, charge 0; SMILES O=C=O
Reaction SMILES (left to right): CCCCCCC/C=C/CCCC/C=C/[C@H](O)CC(=O)[C@H](N)C(=O)[O-].[H+].[H+]>>CCCCCCC/C=C/CCCC/C=C/[C@H](O)CC(=O)C[NH3+].O=C=O
Status: approved, chemically balanced.
Cross-references: MetaCyc RXN-24028
Comment: This reaction can occur spontaneously.

Literature: PMID:35023724
